Curated chemical-gene interactions, Comparative Toxicogenomics Database
Organism: Mus musculus

The compound results in increased expression of mRNA:
- Gpx1, Gstp1, Nqo1, Sod2 (PMID 15122579)

Interactions in context:
- the compound inhibits the reaction [lipopolysaccharide, Escherichia coli O111 B4 results in increased phosphorylation of AKT1 protein] (PMID 28442377)
- the compound inhibits the reaction [lipopolysaccharide, Escherichia coli O111 B4 results in increased expression of IL6 protein] (PMID 28442377)
- the compound inhibits the reaction [Tetradecanoylphorbol Acetate results in increased phosphorylation of MAPK1 protein] (PMID 15122579)
- the compound inhibits the reaction [Tetradecanoylphorbol Acetate results in increased phosphorylation of MAPK3 protein] (PMID 15122579)
- the compound inhibits the reaction [lipopolysaccharide, Escherichia coli O111 B4 results in increased expression of NOS2 protein] (PMID 28442377)
- the compound inhibits the reaction [lipopolysaccharide, Escherichia coli O111 B4 results in increased expression of PTGS2 protein] (PMID 28442377)
- the compound inhibits the reaction [Tetrachlorodibenzodioxin results in increased expression of PTGS2 mRNA] (PMID 20865247)
- the compound inhibits the reaction [Tetradecanoylphorbol Acetate results in increased expression of PTGS2 protein] (PMID 15122579)
- the compound inhibits the reaction [lipopolysaccharide, Escherichia coli O111 B4 results in increased expression of TNF protein] (PMID 28442377)

Effects on cell and tissue processes:
- the compound inhibits the reaction [lipopolysaccharide, Escherichia coli O111 B4 results in increased leukocyte migration involved in inflammatory response], in Lung (PMID 28442377)

Compound: zerumbone (MeSH C403304)
